oltipraz
Rattus norvegicus, Comparative Toxicogenomics Database, MeSH C026209

Oltipraz results in increased expression of mRNA:
- Abcb1a, Abcb1b, Abcc4, Cyp2b1, Cyp2b2, Cyp3a23-3a1, Ephx1, Nqo1, UGT1A6, Ugt2b1 (PMID 18418891)
- Abcc2, Abcc3 (PMID 12920174)
- Cyp1a2, Gsta5 (PMID 8625305)
- Gsta3, Gstm1 (PMID 9203627)
- Cyp1a1 (PMID 11959854)
- Gsta2 (PMID 12242683)
- Sod2 (PMID 9395210)

Oltipraz results in increased expression of protein:
- Gsta3, Gstm3, Gstp1, Gstt1 (PMID 9794803)
- Cyp2b1, Cyp2b2, Nqo1 (PMID 18418891)
- Abcc2, Abcc3 (PMID 12920174)
- Gsta2 (PMID 12509401)
- Gsta5 (PMID 8051171)

Oltipraz results in increased activity of protein:
- Cyp1a2, Gsta5 (PMID 8625305)
- Akr7a3 (PMID 9328168)

Oltipraz results in decreased expression of mRNA:
- Alb (PMID 9395210)

Oltipraz affects the localization of protein:
- Gstt1 (PMID 10413528)

Interactions in context:
- [oltipraz results in increased expression of ABCC3 protein] which affects the export of Acetaminophen metabolite (PMID 12920174)
- oltipraz inhibits the reaction [trigonelline inhibits the reaction [Glucose results in increased expression of ACE mRNA]] (PMID 29211853)
- oltipraz inhibits the reaction [trigonelline inhibits the reaction [Glucose results in decreased expression of ACE2 mRNA]] (PMID 29211853)
- oltipraz inhibits the reaction [trigonelline inhibits the reaction [Glucose results in increased expression of AGT mRNA]] (PMID 29211853)
- [Dexamethasone co-treated with oltipraz] results in increased activity of CEBPB protein (PMID 15870285)
- N-acetylsphingosine inhibits the reaction [oltipraz results in increased localization of CEBPB protein] (PMID 15319326)
- oltipraz promotes the reaction [CEBPB protein binds to GSTA2 promoter] (PMID 12509401)
- oltipraz results in increased localization of and results in increased activity of CEBPB protein (PMID 12509401, 15870285)
- CYP1A1 protein affects the metabolism of oltipraz (PMID 15831204, 15920769)
- oltipraz results in increased expression of and results in increased activity of CYP1A1 protein (PMID 11959854)
- CYP1A2 protein affects the metabolism of oltipraz (PMID 15831204, 15920769)
- CYP2B1 protein affects the metabolism of oltipraz (PMID 15831204, 15920769)
- CYP2B2 protein affects the metabolism of oltipraz (PMID 15831204, 15920769)
- CYP2C11 protein affects the metabolism of oltipraz (PMID 15831204, 15920769)
- CYP2D1 protein affects the metabolism of oltipraz (PMID 15831204, 15920769)
- CYP3A2 protein affects the metabolism of oltipraz (PMID 15831204, 15920769)
- CYP3A23-3A1 protein affects the metabolism of oltipraz (PMID 15831204, 15920769)
- 2-tert-butylhydroquinone inhibits the reaction [oltipraz results in increased expression of GSTA2 mRNA] (PMID 15870285)
- Dexamethasone inhibits the reaction [oltipraz results in increased expression of GSTA2 mRNA] (PMID 15870285)
- Dexamethasone inhibits the reaction [oltipraz results in increased expression of GSTA2 protein] (PMID 15870285)
- N-acetylsphingosine inhibits the reaction [oltipraz results in increased expression of GSTA2 protein] (PMID 15155840, 15319326)
- oltipraz inhibits the reaction [trigonelline inhibits the reaction [Glucose results in decreased expression of MAS1 mRNA]] (PMID 29211853)
- oltipraz inhibits the reaction [trigonelline inhibits the reaction [Glucose results in increased expression of NFE2L2 protein]] (PMID 29211853)

Effects on cell and tissue processes:
- oltipraz results in increased glutathione transferase activity, in Liver (PMID 9794803)
- [oltipraz results in increased glutathione transferase activity] which results in increased abundance of 1-chloro-2,4-dinitrobenzene-glutathione conjugate, in Liver (PMID 9794803)
- [oltipraz results in increased glutathione transferase activity] which results in increased metabolism of Ethylene Dibromide, in Liver (PMID 9794803)
- [oltipraz results in increased glutathione transferase activity] which results in increased metabolism of Methylene Chloride, in Liver (PMID 9794803)
- oltipraz results in increased positive regulation of NF-kappaB transcription factor activity, in Hepatocytes, Cells, Cultured (PMID 9395210)
